thiosulfate disproportionation IV (rhodanese)

Organism: Arabidopsis thaliana
Source: AraCyc 15.0

Reactions in order:
1. hydrogen cyanide + thiosulfate => 2 H+ + sulfite + thiocyanate (EC 2.8.1.1; THIOSULFATE-SULFURTRANSFERASE-RXN)
   enzyme: thiosulfate sulfurtransferase, encoded by AT5G66040.1; Km thiosulfate 7400 µM; located in chloroplast; evidence: experimental, PMID 12482606. Note: The Kcat/Km of STR16 is 0.5 for thiosulfate and 0.01 for 3-mercaptopyruvate [PMID 12482606].
   enzyme: thiosulfate sulfurtransferase, encoded by AT5G66170.2; Km thiosulfate 1100 µM; evidence: experimental, PMID 12482606
   enzyme: thiosulfate sulfurtransferase, encoded by AT4G35770.1; evidence: computational
   enzyme: thiosulfate sulfurtransferase, encoded by AT1G16460.2; evidence: experimental, PMID 10951223
   enzyme: thiosulfate sulfurtransferase, encoded by AT1G79230.1; Km thiosulfate 700 µM; evidence: experimental, PMID 10951223

Genes (5): STR16, STR18, SEN1, RDH2, MST1

Identifier: PWY-5350
Pathway class: Thiosulfate Disproportionation
Evidence: experimental
References: PMID 17408957, 12482606

Summary:
Cyanide may be produced in plants during a number of biochemical processes including cyanogenic glucoside degradation and ethylene biosynthesis I (plants) (rev in ). Cyanide is quite toxic and plants need mechanisms to protect themselves from this compound. β-cyanoalanine synthases appear to play a primary role in cyanide detoxification in plants (shown in the cyanide degradation pathway), however, other mechansims, such as the thiosulfanate disproportionation depicted in this pathway, may also be part of the cyanide detoxification process. Although the majority of cyanide may be actively metabolised by plants, cyanide may also contribute to the regulation of several plant processes such as ethylene biosynthesis, nitrate assimiliation, and seed germination.

Arabidopsis plants have been shown to have thiosulfate sulfurtransferase activity that increases during the 5th and 6th week of the plant growth period [PMID 17408957]. Several sulfurtransferase enzymes have been shown to accept thiosulfate as a substrate in vitro, including ST1 (3-mercaptopyruvate sulfurtransferase), ST2 (3-mercaptopyruvate sulfurtransferase), and ST16 (sulfurtransferase), however, based on their low activity with this substrate, these are not good candidates for participating in this pathway in vivo [PMID 12482606, 10951223]. However, STR18 shows a high degree of activity in vitro [PMID 12482606] and its expression levels are only detectable in 5 and 6 week-old plants, closely matching the rise in thiosulfate sulfurtransferase activity observed in mature plants [PMID 17408957].
